One subsystem of Dikicioglu2018 - Genome-scale metabolic model of Saccharomyces cerevisiae including comprehensive iron metabolism network (BioModels MODEL1709260000), a genome-scale metabolic model of Saccharomyces cerevisiae S288C: 1 reaction and 1 gene.
The model assigns no subsystems; reactions are grouped by the KEGG pathway of their KEGG reaction, so a group may be only a fragment of its pathway.

reaction | equation | compartment | EC | gene rule | PMID
FMN reductase | FMN + H+ + NADH → FMNH2 + NAD | cytoplasm | - | LOT6 [YLR011W] | 15184374

Subsystem: Biosynthesis of type II polyketide products